Caption: Diterpene biosynthetic pathways from the universal precursor geranylgeranyl diphosphate (GGPP) towards forskolin and ferruginol, compounds present in the root cork cells of Coleus forskohlii. The common diterpene precursor GGPP is formed by four C5 units from the plastid based 2-C-methyl-d-erythritol 4-phosphate pathway (MEP). GGPP is cyclized by the class II diterpene synthase (diTPS), CfTPS1, to (+)-copalyl-diphosphate and further to miltiradiene by class I diTPS, CfTPS3. Miltiradiene can undergo non-enzymatic oxidation into abietatriene, which is hydroxylated to ferruginol by CYP76AH15. The forskolin precursor 13R-manoyl oxide is formed from GGPP through (+)-8-hydroxy-copalyl diphosphate by the class II diTPS, CfTPS2, and further to 13R-manoyl oxide by the class I diTPS, CfTPS3. 13R-manoyl oxide is further converted by CYP76AH15 to 11-oxo-13R-manoyl oxide, which is further converted to 9-deoxy-7-deacetylforskolin by the multifunctional CYP76AH11 and to deacetyl-forskolin by CYP76AH16. Finally, deacetyl-forskolin is acetylated at carbon 7 by CfACT1-8 to forskolin
Paper: Engineering of CYP76AH15 can improve activity and specificity towards forskolin biosynthesis in yeast. Victor Forman, et al. Microb Cell Fact. 2018;17:181. PMC6240942, F1
Pathway figure: Diterpene biosynthetic pathways from the universal precursor geranylgeranyl diphosphate (GGPP) towards forskolin and ferruginol, compounds present in the root cork cells of Coleus forskohlii
